Pathway: dTTP biosynthesis
Organism: Pectobacterium atrosepticum (strain SCRI 1043 / ATCC BAA-672) (Erwinia carotovora subsp. atroseptica)

Class: Pyrimidine metabolism

Member: Thymidylate synthase, gene thyA (ECA0988), UniProt Q6D8I6, EC 2.1.1.45
  dUMP + (6R)-5,10-methylene-5,6,7,8-tetrahydrofolate = 7,8-dihydrofolate + dTMP [RHEA:12104]
  Location: Cytoplasm
  Evidence for the pathway: by sequence model
